# ATR
Type: protein
Organism: Homo sapiens
Identifier: Q13535
Protein name: Serine/threonine-protein kinase ATR

Curated causal relations that act on it:
- DNA_damage (stimulus) up-regulates ATR (indirect).
  Evidence (PMID 21034966; Homo sapiens): the ATM-Chk2 and ATR-Chk1 pathways, which are activated by DNA double-strand breaks (DSBs) and single-stranded DNA respectively.
- BRCA1-B complex (complex: tetra-mu3-sulfido-tetrairon, TOPBP1, BRIP1, BRCA1-BARD1 complex) up-regulates the activity of ATR by binding.
  Evidence (PMID 16530042; Homo sapiens, U2-OS cell): These results establish that TopBP1 can activate both Xenopus and human ATR. Furthermore, these experiments provide conclusive evidence that the kinase activity that is induced by TopBP1 is intrinsic to the ATR protein itself and is not due to a kinase that associates with ATR.
- MUTYH (Adenine DNA glycosylase) up-regulates ATR by binding.
  Evidence (PMID 21615992; Homo sapiens, HEK-293 cell): Binding of myh directly participates in atr and topbp1 activation in dna damage signaling, leading to apoptosis.
- NEK1 (Serine/threonine-protein kinase Nek1) up-regulates the activity of ATR by binding.
  Evidence (PMID 28426283): It was reported that NEK1 associates with ATR/ATRIP and primes it for activation in response to a variety of genotoxic agents
- TOPBP1 (DNA topoisomerase 2-binding protein 1) up-regulates the activity of ATR by binding; acting in BRCA1-B complex.
  Evidence (PMID 16530042; Homo sapiens, U2-OS cell): These results establish that TopBP1 can activate both Xenopus and human ATR. Furthermore, these experiments provide conclusive evidence that the kinase activity that is induced by TopBP1 is intrinsic to the ATR protein itself and is not due to a kinase that associates with ATR.
- ABL1 (Tyrosine-protein kinase ABL1) up-regulates ATR by phosphorylation at Tyr310 (FPFEAEAyRNIEPVY), Tyr291 (DTDQLKLyEEPLSKL).
  Evidence (PMID 20798688; Homo sapiens): C-abl can phosphorylate atr on y291 and y310 and this phosphorylation appears to have a positive role in atr activation under genotoxic stress.
- CDKN2A (Tumor suppressor ARF) up-regulates the activity of ATR by phosphorylation.
  Evidence (PMID 15775976; Homo sapiens): Regulation of NF-kappaB and p53 through activation of ATR and Chk1 by the ARF tumour suppressorInduction of ATR activity in Hs68 E2F1ER cells by endogenous ARF.